MNXR160574: Phosphatidylglycerol phosphate synthetase (20:5(5Z,8Z,11Z,14Z,17Z)/16:0) chloroplast

Reaction: CDP-1,2-diacyl-sn-glycerol(20:5(5Z,8Z,11Z,14Z,17Z)/16:0) (MNXM1092667) + sn-glycerol 3-phosphate (MNXM66) = Phosphatidylglycerophosphate(20:5(5Z,8Z,11Z,14Z,17Z)/16:0) (MNXM1093954) + CMP (MNXM1103302)
Not balanced or not checked.

The same reaction in each source database:
- BiGG PGPS_EPA_PALM_h (Phosphatidylglycerol phosphate synthetase (20:5(5Z,8Z,11Z,14Z,17Z)/16:0) chloroplast): CMP C9H12N3O8P + H+ + Phosphatidylglycerophosphate(20:5(5Z,8Z,11Z,14Z,17Z)/16:0) = Glycerol 3-phosphate + CDP-1,2-diacyl-sn-glycerol(20:5(5Z,8Z,11Z,14Z,17Z)/16:0)
